Compound: trans-Geranyl-CoA
KEGG compound C16465

Properties
- Formula: C31H50N7O17P3S
- Exact mass: 917.2197
- Mol weight: 917.75

Reactions
- Geranic acid + CoA <=> trans-Geranyl-CoA + H2O (R08097, EC 2.8.3.-)
- trans-Geranyl-CoA <=> Geranoyl-CoA (R08098, EC 5.2.1.-)

Pathways
- Pinene, camphor and geraniol degradation (map00907)
- Microbial metabolism in diverse environments (map01120)

Cross-references
- PubChem: 47205761
- ChEBI: 747450 80509
- J-GLOBAL: J2.802.631E
